Shikimate dehydrogenase (NADP(+)) (gene AROE, UniProt C0MHD5, HMDBP12928); also called SDH

Organism: Streptococcus equi subsp. zooepidemicus H70
EC: 1.1.1.25
Specific function: Involved in the biosynthesis of the chorismate, which leads to the biosynthesis of aromatic amino acids. Catalyzes the reversible NADPH linked reduction of 3-dehydroshikimate (DHSA) to yield shikimate (SA).
Domains: Shikimate_dh_N (PF08501), SDH_C (PF18317)

Pathways:
Biosynthesis of amino acids (map01230); Biosynthesis of secondary metabolites (map01110); chorismate biosynthesis; Phenylalanine, tyrosine and tryptophan biosynthesis (map00400)

Associated metabolites:
D-Erythrose

Gene Ontology:
Biological process: cellular amino acid biosynthetic process; aromatic amino acid family biosynthetic process; chorismate biosynthetic process
Molecular function: shikimate 3-dehydrogenase (NADP+) activity

References:
PMID 19325880